COLEC11: pathway-derived functional interactions
Reactome functional interaction network. Organism: Homo sapiens.

COLEC11 acts on [catalysis] C2, C4A, C4B.
COLEC11 is functionally linked, without direction, to [same complex] COLEC10, MASP1, MASP2.